Organism: Escherichia coli (strain K12 / MC4100 / BW2952)

Sub-pathway: L-histidine from 5-phospho-alpha-D-ribose 1-diphosphate
Step 1 of 9: ATP phosphoribosyltransferase, gene hisG (BWG_1810), UniProt C4ZSA8, EC 2.4.2.17
  1-(5-phospho-beta-D-ribosyl)-ATP + diphosphate = 5-phospho-alpha-D-ribose 1-diphosphate + ATP [RHEA:18473]
  Cofactors: Mg(2+)
  Regulation: Feedback inhibited by histidine.
  Location: Cytoplasm
  Function: Catalyzes the condensation of ATP and 5-phosphoribose 1-diphosphate to form N'-(5'-phosphoribosyl)-ATP (PR-ATP). Has a crucial role in the pathway because the rate of histidine biosynthesis seems to be controlled primarily by regulation of HisG enzymatic activity.
  Evidence for the pathway: by sequence model
Step 4 of 9: 1-(5-phosphoribosyl)-5-[(5-phosphoribosylamino)methylideneamino] imidazole-4-carboxamide isomerase, gene hisA (BWG_1815), UniProt C4ZSB3, EC 5.3.1.16
  1-(5-phospho-beta-D-ribosyl)-5-[(5-phospho-beta-D-ribosylamino)methylideneamino]imidazole-4-carboxamide = 5-[(5-phospho-1-deoxy-D-ribulos-1-ylimino)methylamino]-1-(5-phospho-beta-D-ribosyl)imidazole-4-carboxamide [RHEA:15469]
  Location: Cytoplasm
  Evidence for the pathway: by sequence model
Step 5 of 9: Imidazole glycerol phosphate synthase subunit HisF, gene hisF (BWG_1816), UniProt C4ZSB4, EC 4.3.2.10
  5-[(5-phospho-1-deoxy-D-ribulos-1-ylimino)methylamino]-1-(5-phospho-beta-D-ribosyl)imidazole-4-carboxamide + L-glutamine = D-erythro-1-(imidazol-4-yl)glycerol 3-phosphate + 5-amino-1-(5-phospho-beta-D-ribosyl)imidazole-4-carboxamide + L-glutamate + H(+) [RHEA:24793]
  Location: Cytoplasm
  Evidence for the pathway: by sequence model
Step 7 of 9: Histidinol-phosphate aminotransferase, gene hisC (BWG_1812), UniProt C4ZSB0, EC 2.6.1.9
  L-histidinol phosphate + 2-oxoglutarate = 3-(imidazol-4-yl)-2-oxopropyl phosphate + L-glutamate [RHEA:23744]
  Cofactors: pyridoxal 5'-phosphate
  Evidence for the pathway: by sequence model

Pathway: L-histidine biosynthesis (amino-acid biosynthesis) in Escherichia coli (strain K12 / MC4100 / BW2952).
